Later, Padwa reported a regioselective Rh(II)-catalyzed room temperature cycloisomerization of trisubstituted cyclopropenyl ketones into 2,3,4-trisubstituted furans 2-319
Transition Metal-Mediated Synthesis of Monocyclic Aromatic Heterocycles. Anton V. Gulevich, et al. Chem Rev. ;113(5):3084-3213. PMC3650130, S87

Later, Padwa reported a regioselective Rh(II)-catalyzed room temperature cycloisomerization of trisubstituted cyclopropenyl ketones into 2,3,4-trisubstituted furans 2-319. In contrast, employment of a Rh(I) catalyst affords 2,3,5-trisubstituted furans 2-324 as single regioisomers in high yields (). It was proposed that in the case of the Rh(II) catalyst, a preferential electrophilic attack by bulky Rh(II) catalyst occurres at the cyclopropene double bond (2-315) to produces the most stabilized tertiary cyclopropyl carbocation 2-316 (Path A). A subsequent ring opening of the latter produced key Rh-carbenoid intermediate 2-317 that undergoes a cyclization into zwitterionic species 2-318, wherein elimination of the Rh(II) catalyst affords “normal” product 2-319. To account for the opposite regiochemistry in the case of Rh(I) catalyst, a formation of metallacyclobutene species 2-322, available either via a direct oxidative addition of Rh(I) into the C1–C3 bond of a cyclopropene or through the cycloreversion–cycloaddition pathway, was suggested. A subsequent cyclization of 2-322 followed by a reductive elimination (2-323) furnished furan 2-324 ().
